Quinacrine
Canis lupus familiaris, Comparative Toxicogenomics Database, MeSH D011796

Interactions in context:
- Quinacrine promotes the reaction [mastoparan results in increased secretion of HEXB protein] (PMID 21671308)
